# 3-Methyl-2-oxobutanoic acid + Thiamin diphosphate <=> 2-Methyl-1-hydroxypropyl-ThPP + CO2
KEGG reaction R07599

[Equation]
3-Methyl-2-oxobutanoic acid + Thiamin diphosphate <=> 2-Methyl-1-hydroxypropyl-ThPP + CO2

[Compounds]
- CO2 (C00011, CO2)
- Thiamin diphosphate (C00068, C12H19N4O7P2S)
- 3-Methyl-2-oxobutanoic acid (C00141, C5H8O3)
- 2-Methyl-1-hydroxypropyl-ThPP (C15976, C16H27N4O8P2S)

[Substrate-product pairs]
- Thiamin diphosphate / 2-Methyl-1-hydroxypropyl-ThPP (RC00027)
- 3-Methyl-2-oxobutanoic acid / 2-Methyl-1-hydroxypropyl-ThPP (RC02949)

[Pathways]
- Valine, leucine and isoleucine degradation (map00280)
- Lipoic acid metabolism (map00785)

[Enzymes]
- 3-methyl-2-oxobutanoate dehydrogenase (2-methylpropanoyl-transferring) (EC 1.2.4.4)

[Orthologs]
- 2-oxoisovalerate dehydrogenase E1 component subunit alpha (BCKDHA, bkdA1, K00166): human BCKDHA; Arabidopsis AT1G21400, AT5G09300, AT5G34780
- 2-oxoisovalerate dehydrogenase E1 component subunit beta (BCKDHB, bkdA2, K00167): human BCKDHB; Arabidopsis BCDH_BETA1, DIN4
- 2-oxoisovalerate dehydrogenase E1 component (bkdA, K11381)

[Comment]
- Oxo-acid dehydrogenase complexes (see R01701), subsequently R07600
